Oligosaccharides
Homo sapiens, Comparative Toxicogenomics Database, MeSH D009844

Oligosaccharides analog results in decreased secretion of protein:
- IL4, IL5 (PMID 15526371)

Oligosaccharides analog binds to protein:
- FGFR4 (PMID 11278860)

Interactions in context:
- Oligosaccharides inhibits the reaction [[Sucrose co-treated with Dietary Fats] affects the expression of IRS1 mRNA] (PMID 31181236)
- Oligosaccharides inhibits the reaction [[Sucrose co-treated with Dietary Fats] affects the expression of IRS1 protein] (PMID 31181236)
- Oligosaccharides inhibits the reaction [[Sucrose co-treated with Dietary Fats] affects the expression of MAPK8 mRNA] (PMID 31181236)
- [Oligosaccharides co-treated with Sucrose co-treated with Dietary Fats] affects the expression of MAPK9 mRNA (PMID 31181236)
- Oligosaccharides inhibits the reaction [[Sucrose co-treated with Dietary Fats] affects the expression of PIK3CA mRNA] (PMID 31181236)
- Oligosaccharides inhibits the reaction [[Sucrose co-treated with Dietary Fats] affects the expression of SLC2A4 mRNA] (PMID 31181236)
- Oligosaccharides inhibits the reaction [[Sucrose co-treated with Dietary Fats] affects the expression of SLC2A4 protein] (PMID 31181236)
